5-methyltetrahydropteroyltriglutamate--homocysteine S-methyltransferase
Rhea reaction RHEA:21196 (part 1 of 2)

Enzyme classification: EC 2.1.1.14, 5-methyltetrahydropteroyltriglutamate--homocysteine S-methyltransferase
Equation: 5-methyltetrahydropteroyltri-L-glutamate + L-homocysteine = tetrahydropteroyltri-L-glutamate + L-methionine
Left side:
- 5-methyltetrahydropteroyltri-L-glutamate [5-methyltetrahydropteroyltri-L-glutamate(4−)]: CHEBI:58207; formula C30H35N9O12, charge -4; SMILES CN1c2c(nc(N)[nH]c2=O)NC[C@@H]1CNc1ccc(C(=O)N[C@@H](CCC(=O)N[C@@H](CCC(=O)N[C@@H](CCC(=O)[O-])C(=O)[O-])C(=O)[O-])C(=O)[O-])cc1
- L-homocysteine [L-homocysteine zwitterion]: CHEBI:58199; formula C4H9NO2S, charge 0; SMILES [NH3+][C@@H](CCS)C(=O)[O-]
Right side:
- tetrahydropteroyltri-L-glutamate [tetrahydropteroyltri-L-glutamate(4−)]: CHEBI:58140; formula C29H33N9O12, charge -4; SMILES Nc1nc2c(c(=O)[nH]1)N[C@@H](CNc1ccc(C(=O)N[C@@H](CCC(=O)N[C@@H](CCC(=O)N[C@@H](CCC(=O)[O-])C(=O)[O-])C(=O)[O-])C(=O)[O-])cc1)CN2
- L-methionine [L-methionine zwitterion]: CHEBI:57844; formula C5H11NO2S, charge 0; SMILES CSCC[C@H]([NH3+])C(=O)[O-]
Reaction SMILES (left to right): CN1C2=C(N=C(N)NC2=O)NC[C@@H]1CNC1=CC=C(C(=O)N[C@@H](CCC(=O)N[C@@H](CCC(=O)N[C@@H](CCC(=O)[O-])C(=O)[O-])C(=O)[O-])C(=O)[O-])C=C1.[NH3+][C@@H](CCS)C(=O)[O-]>>NC1=NC2=C(N[C@@H](CNC3=CC=C(C(=O)N[C@@H](CCC(=O)N[C@@H](CCC(=O)N[C@@H](CCC(=O)[O-])C(=O)[O-])C(=O)[O-])C(=O)[O-])C=C3)CN2)C(=O)N1.CSCC[C@H]([NH3+])C(=O)[O-]
Status: approved, chemically balanced.
Gene Ontology function: GO:0003871 5-methyltetrahydropteroyltriglutamate-homocysteine S-methyltransferase activity
Cross-references: EcoCyc HOMOCYSMET-RXN; MetaCyc HOMOCYSMET-RXN; KEGG R04405

Enzymes curated in Swiss-Prot (277 proteins, 274 organisms):
- Arabidopsis thaliana (Mouse-ear cress): MS1, 5-methyltetrahydropteroyltriglutamate--homocysteine methyltransferase 1 (O50008; experimental; PMID:15024005); MS3, 5-methyltetrahydropteroyltriglutamate--homocysteine methyltransferase 3, chloroplastic (Q0WNZ5); MS2, 5-methyltetrahydropteroyltriglutamate--homocysteine methyltransferase 2 (Q9SRV5)
- Candida albicans (strain SC5314 / ATCC MYA-2876) (Yeast): MET6, 5-methyltetrahydropteroyltriglutamate--homocysteine methyltransferase (P82610; experimental; PMID:21689631, PMID:24524835, PMID:25545590)
- Streptococcus mutans serotype c (strain ATCC 700610 / UA159): metE, 5-methyltetrahydropteroyltriglutamate--homocysteine methyltransferase (Q8CWX6; experimental; PMID:21840320)
- Acidiphilium cryptum (strain JF-5): metE, 5-methyltetrahydropteroyltriglutamate--homocysteine methyltransferase (A5G0M4; by sequence model)
- Acidithiobacillus ferrooxidans (strain ATCC 23270 / DSM 14882 / CIP 104768 / NCIMB 8455) (Ferrobacillus ferrooxidans (strain ATCC 23270)): metE, 5-methyltetrahydropteroyltriglutamate--homocysteine methyltransferase (B7J432; by sequence model)
- Acidithiobacillus ferrooxidans (strain ATCC 53993 / BNL-5-31) (Leptospirillum ferrooxidans (ATCC 53993)): metE, 5-methyltetrahydropteroyltriglutamate--homocysteine methyltransferase (B5ELU7; by sequence model)
- Actinobacillus pleuropneumoniae serotype 3 (strain JL03): metE, 5-methyltetrahydropteroyltriglutamate--homocysteine methyltransferase (B0BQ96; by sequence model)
- Actinobacillus pleuropneumoniae serotype 5b (strain L20): metE, 5-methyltetrahydropteroyltriglutamate--homocysteine methyltransferase (A3N1F9; by sequence model)
- Actinobacillus pleuropneumoniae serotype 7 (strain AP76): metE, 5-methyltetrahydropteroyltriglutamate--homocysteine methyltransferase (B3GY43; by sequence model)
- Aeromonas salmonicida (strain A449): metE, 5-methyltetrahydropteroyltriglutamate--homocysteine methyltransferase (A4SNB5; by sequence model)
- Alcanivorax borkumensis (strain ATCC 700651 / DSM 11573 / NCIMB 13689 / SK2): metE, 5-methyltetrahydropteroyltriglutamate--homocysteine methyltransferase (Q0VR89; by sequence model)
- Aliivibrio fischeri (strain ATCC 700601 / ES114) (Vibrio fischeri): metE, 5-methyltetrahydropteroyltriglutamate--homocysteine methyltransferase (Q5E430; by sequence model)
- Aliivibrio fischeri (strain MJ11) (Vibrio fischeri): metE, 5-methyltetrahydropteroyltriglutamate--homocysteine methyltransferase (B5FFR4; by sequence model)
- Alkalilimnicola ehrlichii (strain ATCC BAA-1101 / DSM 17681 / MLHE-1): metE, 5-methyltetrahydropteroyltriglutamate--homocysteine methyltransferase (Q0A6U0; by sequence model)
- Aquifex aeolicus (strain VF5): metE, 5-methyltetrahydropteroyltriglutamate--homocysteine methyltransferase (O67606; by sequence model)
- Bacillus anthracis: metE, 5-methyltetrahydropteroyltriglutamate--homocysteine methyltransferase (Q6KNA9; by sequence model)
- Bacillus anthracis (strain A0248): metE, 5-methyltetrahydropteroyltriglutamate--homocysteine methyltransferase (C3P710; by sequence model)
- Bacillus anthracis (strain CDC 684 / NRRL 3495): metE, 5-methyltetrahydropteroyltriglutamate--homocysteine methyltransferase (C3LI71; by sequence model)
- Bacillus cereus (strain 03BB102): metE, 5-methyltetrahydropteroyltriglutamate--homocysteine methyltransferase (C1EQ20; by sequence model)
- Bacillus cereus (strain AH187): metE, 5-methyltetrahydropteroyltriglutamate--homocysteine methyltransferase (B7HMX7; by sequence model)
- Bacillus cereus (strain AH820): metE, 5-methyltetrahydropteroyltriglutamate--homocysteine methyltransferase (B7JKY0; by sequence model)
- Bacillus cereus (strain ATCC 10987 / NRS 248): metE, 5-methyltetrahydropteroyltriglutamate--homocysteine methyltransferase (Q731W2; by sequence model)
- Bacillus cereus (strain ATCC 14579 / DSM 31 / CCUG 7414 / JCM 2152 / NBRC 15305 / NCIMB 9373 / NCTC 2599 / NRRL B-3711): metE, 5-methyltetrahydropteroyltriglutamate--homocysteine methyltransferase (Q819H7; by sequence model)
- Bacillus cereus (strain B4264): metE, 5-methyltetrahydropteroyltriglutamate--homocysteine methyltransferase (B7H8Z2; by sequence model)
- Bacillus cereus (strain G9842): metE, 5-methyltetrahydropteroyltriglutamate--homocysteine methyltransferase (B7IVP2; by sequence model)
- Bacillus cereus (strain Q1): metE, 5-methyltetrahydropteroyltriglutamate--homocysteine methyltransferase (B9IWL4; by sequence model)
- Bacillus cereus (strain ZK / E33L): metE, 5-methyltetrahydropteroyltriglutamate--homocysteine methyltransferase (Q635S6; by sequence model)
- Bacillus cytotoxicus (strain DSM 22905 / CIP 110041 / 391-98 / NVH 391-98): metE, 5-methyltetrahydropteroyltriglutamate--homocysteine methyltransferase (A7GS30; by sequence model)
- Bacillus licheniformis (strain ATCC 14580 / DSM 13 / JCM 2505 / CCUG 7422 / NBRC 12200 / NCIMB 9375 / NCTC 10341 / NRRL NRS-1264 / Gibson 46): metE, 5-methyltetrahydropteroyltriglutamate--homocysteine methyltransferase (Q65KT8; by sequence model)
- Bacillus mycoides (strain KBAB4) (Bacillus weihenstephanensis): metE, 5-methyltetrahydropteroyltriglutamate--homocysteine methyltransferase (A9VFA6; by sequence model)
- Bacillus pumilus (strain SAFR-032): metE, 5-methyltetrahydropteroyltriglutamate--homocysteine methyltransferase (A8FCD2; by sequence model)
- Bacillus subtilis (strain 168): metE, 5-methyltetrahydropteroyltriglutamate--homocysteine methyltransferase (P80877; by sequence model)
- Bacillus thuringiensis (strain Al Hakam): metE, 5-methyltetrahydropteroyltriglutamate--homocysteine methyltransferase (A0RI12; by sequence model)
- Bacillus thuringiensis subsp. konkukian (strain 97-27): metE, 5-methyltetrahydropteroyltriglutamate--homocysteine methyltransferase (Q6HEG3; by sequence model)
- Bacillus velezensis (strain DSM 23117 / BGSC 10A6 / LMG 26770 / FZB42) (Bacillus amyloliquefaciens subsp. plantarum): metE, 5-methyltetrahydropteroyltriglutamate--homocysteine methyltransferase (A7Z3U1; by sequence model)
- Baumannia cicadellinicola subsp. Homalodisca coagulata: metE, 5-methyltetrahydropteroyltriglutamate--homocysteine methyltransferase (Q1LU68; by sequence model)
- Bifidobacterium adolescentis (strain ATCC 15703 / DSM 20083 / NCTC 11814 / E194a): metE, 5-methyltetrahydropteroyltriglutamate--homocysteine methyltransferase (A1A1F4; by sequence model)
- Bifidobacterium animalis subsp. lactis (strain AD011): metE, 5-methyltetrahydropteroyltriglutamate--homocysteine methyltransferase (B8DUK6; by sequence model)
- Bifidobacterium longum (strain DJO10A): metE, 5-methyltetrahydropteroyltriglutamate--homocysteine methyltransferase (B3DS65; by sequence model)
- Bifidobacterium longum (strain NCC 2705): metE, 5-methyltetrahydropteroyltriglutamate--homocysteine methyltransferase (Q8G651; by sequence model)
- Bifidobacterium longum subsp. infantis (strain ATCC 15697 / DSM 20088 / JCM 1222 / NCTC 11817 / S12): metE, 5-methyltetrahydropteroyltriglutamate--homocysteine methyltransferase (B7GRV8; by sequence model)
- Blochmanniella floridana: metE, 5-methyltetrahydropteroyltriglutamate--homocysteine methyltransferase (Q7VRI8; by sequence model)
- Blochmanniella pennsylvanica (strain BPEN): metE, 5-methyltetrahydropteroyltriglutamate--homocysteine methyltransferase (Q491V4; by sequence model)
- Bordetella avium (strain 197N): metE, 5-methyltetrahydropteroyltriglutamate--homocysteine methyltransferase (Q2KYF3; by sequence model)
- Bordetella bronchiseptica (strain ATCC BAA-588 / NCTC 13252 / RB50) (Alcaligenes bronchisepticus): metE, 5-methyltetrahydropteroyltriglutamate--homocysteine methyltransferase (Q7WKM7; by sequence model)
- Bordetella parapertussis (strain 12822 / ATCC BAA-587 / NCTC 13253): metE, 5-methyltetrahydropteroyltriglutamate--homocysteine methyltransferase (Q7W791; by sequence model)
- Bordetella pertussis (strain Tohama I / ATCC BAA-589 / NCTC 13251): metE, 5-methyltetrahydropteroyltriglutamate--homocysteine methyltransferase (Q7VVU3; by sequence model)
- Bordetella petrii (strain ATCC BAA-461 / DSM 12804 / CCUG 43448 / CIP 107267 / Se-1111R): metE, 5-methyltetrahydropteroyltriglutamate--homocysteine methyltransferase (A9IKD8; by sequence model)
- Bradyrhizobium diazoefficiens (strain JCM 10833 / BCRC 13528 / IAM 13628 / NBRC 14792 / USDA 110): metE, 5-methyltetrahydropteroyltriglutamate--homocysteine methyltransferase (Q9AMV8; by sequence model)
- Buchnera aphidicola subsp. Acyrthosiphon pisum (strain APS) (Acyrthosiphon pisum symbiotic bacterium): metE, 5-methyltetrahydropteroyltriglutamate--homocysteine methyltransferase (P57142; by sequence model)
- Buchnera aphidicola subsp. Baizongia pistaciae (strain Bp): metE, 5-methyltetrahydropteroyltriglutamate--homocysteine methyltransferase (Q89B24; by sequence model)
- Buchnera aphidicola subsp. Cinara cedri (strain Cc): metE, 5-methyltetrahydropteroyltriglutamate--homocysteine methyltransferase (Q058E7; by sequence model)
- Buchnera aphidicola subsp. Schizaphis graminum (strain Sg): metE, 5-methyltetrahydropteroyltriglutamate--homocysteine methyltransferase (Q8KA71; by sequence model)
- Burkholderia ambifaria (strain ATCC BAA-244 / DSM 16087 / CCUG 44356 / LMG 19182 / AMMD) (Burkholderia cepacia (strain AMMD)): metE, 5-methyltetrahydropteroyltriglutamate--homocysteine methyltransferase (Q0B6M7; by sequence model)
- Burkholderia ambifaria (strain MC40-6): metE, 5-methyltetrahydropteroyltriglutamate--homocysteine methyltransferase (B1Z0R8; by sequence model)
- Burkholderia cenocepacia (strain ATCC BAA-245 / DSM 16553 / LMG 16656 / NCTC 13227 / J2315 / CF5610) (Burkholderia cepacia (strain J2315)): metE, 5-methyltetrahydropteroyltriglutamate--homocysteine methyltransferase (B4EJ37; by sequence model)
- Burkholderia cenocepacia (strain HI2424): metE, 5-methyltetrahydropteroyltriglutamate--homocysteine methyltransferase (A0B2Z3; by sequence model)
- Burkholderia lata (strain ATCC 17760 / DSM 23089 / LMG 22485 / NCIMB 9086 / R18194 / 383): metE, 5-methyltetrahydropteroyltriglutamate--homocysteine methyltransferase (Q39AN3; by sequence model)
- Burkholderia mallei (strain ATCC 23344): metE, 5-methyltetrahydropteroyltriglutamate--homocysteine methyltransferase (Q62LZ2; by sequence model)
- Burkholderia mallei (strain NCTC 10229): metE, 5-methyltetrahydropteroyltriglutamate--homocysteine methyltransferase (A2S4V8; by sequence model)
- Burkholderia mallei (strain NCTC 10247): metE, 5-methyltetrahydropteroyltriglutamate--homocysteine methyltransferase (A3MHJ9; by sequence model)
- Burkholderia mallei (strain SAVP1): metE, 5-methyltetrahydropteroyltriglutamate--homocysteine methyltransferase (A1V6R3; by sequence model)
- Burkholderia orbicola (strain AU 1054): metE, 5-methyltetrahydropteroyltriglutamate--homocysteine methyltransferase (Q1BQX8; by sequence model)
- Burkholderia orbicola (strain MC0-3): metE, 5-methyltetrahydropteroyltriglutamate--homocysteine methyltransferase (B1K5S8; by sequence model)
- Burkholderia pseudomallei (strain 1106a): metE, 5-methyltetrahydropteroyltriglutamate--homocysteine methyltransferase (A3NY08; by sequence model)
- Burkholderia pseudomallei (strain 1710b): metE, 5-methyltetrahydropteroyltriglutamate--homocysteine methyltransferase (Q3JPU6; by sequence model)
- Burkholderia pseudomallei (strain 668): metE, 5-methyltetrahydropteroyltriglutamate--homocysteine methyltransferase (A3NC70; by sequence model)
- Burkholderia pseudomallei (strain K96243): metE, 5-methyltetrahydropteroyltriglutamate--homocysteine methyltransferase (Q63RX6; by sequence model)
- Burkholderia thailandensis (strain ATCC 700388 / DSM 13276 / CCUG 48851 / CIP 106301 / E264): metE, 5-methyltetrahydropteroyltriglutamate--homocysteine methyltransferase (Q2SY55; by sequence model)
- Burkholderia vietnamiensis (strain G4 / LMG 22486) (Burkholderia cepacia (strain R1808)): metE, 5-methyltetrahydropteroyltriglutamate--homocysteine methyltransferase (A4JJS1; by sequence model)
- Campylobacter jejuni (strain RM1221): metE, 5-methyltetrahydropteroyltriglutamate--homocysteine methyltransferase (Q5HTR3; by sequence model)
- Campylobacter jejuni subsp. doylei (strain ATCC BAA-1458 / RM4099 / 269.97): metE, 5-methyltetrahydropteroyltriglutamate--homocysteine methyltransferase (A7H2H6; by sequence model)
- Campylobacter jejuni subsp. jejuni serotype O:2 (strain ATCC 700819 / NCTC 11168): metE, 5-methyltetrahydropteroyltriglutamate--homocysteine methyltransferase (Q9PN94; by sequence model)
- Campylobacter jejuni subsp. jejuni serotype O:23/36 (strain 81-176): metE, 5-methyltetrahydropteroyltriglutamate--homocysteine methyltransferase (A1W0I5; by sequence model)
- Campylobacter jejuni subsp. jejuni serotype O:6 (strain 81116 / NCTC 11828): metE, 5-methyltetrahydropteroyltriglutamate--homocysteine methyltransferase (A8FMQ7; by sequence model)
- Catharanthus roseus (Madagascar periwinkle) (Vinca rosea): METE, 5-methyltetrahydropteroyltriglutamate--homocysteine methyltransferase (Q42699)
- Caulobacter vibrioides (strain ATCC 19089 / CIP 103742 / CB 15) (Caulobacter crescentus): metE, 5-methyltetrahydropteroyltriglutamate--homocysteine methyltransferase (Q9AAW1; by sequence model)
- Chelativorans sp. (strain BNC1): metE, 5-methyltetrahydropteroyltriglutamate--homocysteine methyltransferase (Q11EU7; by sequence model)
- Chlamydomonas reinhardtii (Chlamydomonas smithii): 5-methyltetrahydropteroyltriglutamate--homocysteine methyltransferase (Q39586)
- Chromobacterium violaceum (strain ATCC 12472 / DSM 30191 / JCM 1249 / CCUG 213 / NBRC 12614 / NCIMB 9131 / NCTC 9757 / MK): metE, 5-methyltetrahydropteroyltriglutamate--homocysteine methyltransferase (Q7NS23; by sequence model)
- Chromohalobacter israelensis (strain ATCC BAA-138 / DSM 3043 / CIP 106854 / NCIMB 13768 / 1H11) (Chromohalobacter salexigens): metE, 5-methyltetrahydropteroyltriglutamate--homocysteine methyltransferase (Q1QZS5; by sequence model)
- Citrobacter koseri (strain ATCC BAA-895 / CDC 4225-83 / SGSC4696): metE, 5-methyltetrahydropteroyltriglutamate--homocysteine methyltransferase (A8ACX7; by sequence model)
- Coleus scutellarioides (Coleus) (Plectranthus scutellarioides): MET, 5-methyltetrahydropteroyltriglutamate--homocysteine methyltransferase (Q42662)
- Corynebacterium efficiens (strain DSM 44549 / YS-314 / AJ 12310 / JCM 11189 / NBRC 100395): metE, 5-methyltetrahydropteroyltriglutamate--homocysteine methyltransferase (Q8FQB2; by sequence model)
- Corynebacterium glutamicum (strain ATCC 13032 / DSM 20300 / JCM 1318 / BCRC 11384 / CCUG 27702 / LMG 3730 / NBRC 12168 / NCIMB 10025 / NRRL B-2784 / 534): metE, 5-methyltetrahydropteroyltriglutamate--homocysteine methyltransferase (Q8NRB3; by sequence model)
- Corynebacterium glutamicum (strain R): metE, 5-methyltetrahydropteroyltriglutamate--homocysteine methyltransferase (A4QDA4; by sequence model)
- Coxiella burnetii (strain CbuG_Q212) (Coxiella burnetii (strain Q212)): metE, 5-methyltetrahydropteroyltriglutamate--homocysteine methyltransferase (B6J3R8; by sequence model)
- Coxiella burnetii (strain CbuK_Q154) (Coxiella burnetii (strain Q154)): metE, 5-methyltetrahydropteroyltriglutamate--homocysteine methyltransferase (B6J6H8; by sequence model)
- Coxiella burnetii (strain Dugway 5J108-111): metE, 5-methyltetrahydropteroyltriglutamate--homocysteine methyltransferase (A9KDA0; by sequence model)
- Coxiella burnetii (strain RSA 331 / Henzerling II): metE, 5-methyltetrahydropteroyltriglutamate--homocysteine methyltransferase (A9N9C7; by sequence model)
- Coxiella burnetii (strain RSA 493 / Nine Mile phase I): metE, 5-methyltetrahydropteroyltriglutamate--homocysteine methyltransferase (Q83A62; by sequence model)
- Cronobacter sakazakii (strain ATCC BAA-894) (Enterobacter sakazakii): metE, 5-methyltetrahydropteroyltriglutamate--homocysteine methyltransferase (A7MQM1; by sequence model)
- Cupriavidus necator (Alcaligenes eutrophus) (Ralstonia eutropha): metE, 5-methyltetrahydropteroyltriglutamate--homocysteine methyltransferase (Q9F187; by sequence model)
- Cupriavidus necator (strain ATCC 17699 / DSM 428 / KCTC 22496 / NCIMB 10442 / H16 / Stanier 337) (Ralstonia eutropha): metE, 5-methyltetrahydropteroyltriglutamate--homocysteine methyltransferase (Q0K0V6; by sequence model)
- Cytophaga hutchinsonii (strain ATCC 33406 / DSM 1761 / CIP 103989 / NBRC 15051 / NCIMB 9469 / D465): metE, 5-methyltetrahydropteroyltriglutamate--homocysteine methyltransferase (Q11PV4; by sequence model)
- Desulforamulus reducens (strain ATCC BAA-1160 / DSM 100696 / MI-1) (Desulfotomaculum reducens): metE, 5-methyltetrahydropteroyltriglutamate--homocysteine methyltransferase (A4J5C3; by sequence model)
- Dictyostelium discoideum (Social amoeba): metE, 5-methyltetrahydropteroyltriglutamate--homocysteine methyltransferase (Q54X49)
- Ectopseudomonas mendocina (strain ymp) (Pseudomonas mendocina): metE, 5-methyltetrahydropteroyltriglutamate--homocysteine methyltransferase (A4XSY1; by sequence model)
- Enterobacter sp. (strain 638): metE, 5-methyltetrahydropteroyltriglutamate--homocysteine methyltransferase (A4WFZ2; by sequence model)
- Erwinia tasmaniensis (strain DSM 17950 / CFBP 7177 / CIP 109463 / NCPPB 4357 / Et1/99): metE, 5-methyltetrahydropteroyltriglutamate--homocysteine methyltransferase (B2VI65; by sequence model)
- Escherichia coli (strain ATCC 8739 / DSM 1576 / NBRC 3972 / NCIMB 8545 / WDCM 00012 / Crooks): metE, 5-methyltetrahydropteroyltriglutamate--homocysteine methyltransferase (B1IW76; by sequence model)
- Escherichia coli (strain K12 / DH10B): metE, 5-methyltetrahydropteroyltriglutamate--homocysteine methyltransferase (B1XAJ3; by sequence model)
- Escherichia coli (strain K12): metE, 5-methyltetrahydropteroyltriglutamate--homocysteine methyltransferase (P25665; by sequence model)
- Escherichia coli (strain SE11): metE, 5-methyltetrahydropteroyltriglutamate--homocysteine methyltransferase (B6I4H1; by sequence model)
- Escherichia coli (strain SMS-3-5 / SECEC): metE, 5-methyltetrahydropteroyltriglutamate--homocysteine methyltransferase (B1LM00; by sequence model)
- Escherichia coli (strain UTI89 / UPEC): metE, 5-methyltetrahydropteroyltriglutamate--homocysteine methyltransferase (Q1R4A4; by sequence model)
- Escherichia coli O139:H28 (strain E24377A / ETEC): metE, 5-methyltetrahydropteroyltriglutamate--homocysteine methyltransferase (A7ZU36; by sequence model)
- Escherichia coli O157:H7: metE, 5-methyltetrahydropteroyltriglutamate--homocysteine methyltransferase (Q8X8L5; by sequence model)
- Escherichia coli O157:H7 (strain EC4115 / EHEC): metE, 5-methyltetrahydropteroyltriglutamate--homocysteine methyltransferase (B5YY78; by sequence model)
- Escherichia coli O17:K52:H18 (strain UMN026 / ExPEC): metE, 5-methyltetrahydropteroyltriglutamate--homocysteine methyltransferase (B7NFD2; by sequence model)
- Escherichia coli O1:K1 / APEC: metE, 5-methyltetrahydropteroyltriglutamate--homocysteine methyltransferase (A1AHZ7; by sequence model)
- Escherichia coli O45:K1 (strain S88 / ExPEC): metE, 5-methyltetrahydropteroyltriglutamate--homocysteine methyltransferase (B7MH94; by sequence model)
- Escherichia coli O6:H1 (strain CFT073 / ATCC 700928 / UPEC): metE, 5-methyltetrahydropteroyltriglutamate--homocysteine methyltransferase (Q8FBM1; by sequence model)
- Escherichia coli O6:K15:H31 (strain 536 / UPEC): metE, 5-methyltetrahydropteroyltriglutamate--homocysteine methyltransferase (Q0TAP6; by sequence model)
- Escherichia coli O7:K1 (strain IAI39 / ExPEC): metE, 5-methyltetrahydropteroyltriglutamate--homocysteine methyltransferase (B7NV51; by sequence model)
- Escherichia coli O8 (strain IAI1): metE, 5-methyltetrahydropteroyltriglutamate--homocysteine methyltransferase (B7M634; by sequence model)
- Escherichia coli O9:H4 (strain HS): metE, 5-methyltetrahydropteroyltriglutamate--homocysteine methyltransferase (A8A6T6; by sequence model)
- Escherichia fergusonii (strain ATCC 35469 / DSM 13698 / CCUG 18766 / IAM 14443 / JCM 21226 / LMG 7866 / NBRC 102419 / NCTC 12128 / CDC 0568-73): metE, 5-methyltetrahydropteroyltriglutamate--homocysteine methyltransferase (B7LU25; by sequence model)
- Flavobacterium johnsoniae (strain ATCC 17061 / DSM 2064 / JCM 8514 / BCRC 14874 / CCUG 350202 / NBRC 14942 / NCIMB 11054 / UW101) (Cytophaga johnsonae): metE, 5-methyltetrahydropteroyltriglutamate--homocysteine methyltransferase (A5FJR8; by sequence model)
- Haemophilus influenzae (strain ATCC 51907 / DSM 11121 / KW20 / Rd): metE, 5-methyltetrahydropteroyltriglutamate--homocysteine methyltransferase (P45331; by sequence model)
- Haemophilus influenzae (strain PittEE): metE, 5-methyltetrahydropteroyltriglutamate--homocysteine methyltransferase (A5UBH4; by sequence model)
- Haemophilus influenzae (strain PittGG): metE, 5-methyltetrahydropteroyltriglutamate--homocysteine methyltransferase (A5UFD9; by sequence model)
- Hahella chejuensis (strain KCTC 2396): metE, 5-methyltetrahydropteroyltriglutamate--homocysteine methyltransferase (Q2SMS4; by sequence model)
- Halalkalibacterium halodurans (strain ATCC BAA-125 / DSM 18197 / FERM 7344 / JCM 9153 / C-125) (Bacillus halodurans): metE, 5-methyltetrahydropteroyltriglutamate--homocysteine methyltransferase (Q9KFP1; by sequence model)
- Herpetosiphon aurantiacus (strain ATCC 23779 / DSM 785 / 114-95): metE, 5-methyltetrahydropteroyltriglutamate--homocysteine methyltransferase (A9B0A2; by sequence model)
- Histophilus somni (strain 129Pt) (Haemophilus somnus): metE, 5-methyltetrahydropteroyltriglutamate--homocysteine methyltransferase (Q0I3P2; by sequence model)
- Histophilus somni (strain 2336) (Haemophilus somnus): metE, 5-methyltetrahydropteroyltriglutamate--homocysteine methyltransferase (B0UU16; by sequence model)
- Klebsiella pneumoniae subsp. pneumoniae (strain ATCC 700721 / MGH 78578): metE, 5-methyltetrahydropteroyltriglutamate--homocysteine methyltransferase (A6TGK9; by sequence model)
- Klebsiella variicola (strain 342) (Klebsiella pneumoniae): metE, 5-methyltetrahydropteroyltriglutamate--homocysteine methyltransferase (B5XYJ1; by sequence model)
- Lactiplantibacillus plantarum (strain ATCC BAA-793 / NCIMB 8826 / WCFS1) (Lactobacillus plantarum): metE, 5-methyltetrahydropteroyltriglutamate--homocysteine methyltransferase (Q88X63; by sequence model)
- Lactococcus lactis subsp. cremoris (strain MG1363): metE, 5-methyltetrahydropteroyltriglutamate--homocysteine methyltransferase (A2RKK4; by sequence model)
- Lactococcus lactis subsp. cremoris (strain SK11): metE, 5-methyltetrahydropteroyltriglutamate--homocysteine methyltransferase (Q02YT3; by sequence model)
- Lactococcus lactis subsp. lactis (strain IL1403) (Streptococcus lactis): metE, 5-methyltetrahydropteroyltriglutamate--homocysteine methyltransferase (Q9CG55; by sequence model)
- Listeria innocua serovar 6a (strain ATCC BAA-680 / CLIP 11262): metE, 5-methyltetrahydropteroyltriglutamate--homocysteine methyltransferase (Q92AX9; by sequence model)
- Listeria monocytogenes serotype 4b (strain CLIP80459): metE, 5-methyltetrahydropteroyltriglutamate--homocysteine methyltransferase (C1KVY0; by sequence model)
